Organism: Staphylococcus aureus (strain NCTC 8325 / PS 47)

Member: S-adenosylmethionine:tRNA ribosyltransferase-isomerase, gene queA (SAOUHSC_01749), UniProt Q2FXT5, EC 2.4.99.17
  7-aminomethyl-7-carbaguanosine(34) in tRNA + S-adenosyl-L-methionine = epoxyqueuosine(34) in tRNA + adenine + L-methionine + 2 H(+) [RHEA:32155]
  Location: Cytoplasm
  Evidence for the pathway: by sequence model
Member: NADPH-dependent 7-cyano-7-deazaguanine reductase, gene queF (SAOUHSC_00739), UniProt Q2G081, EC 1.7.1.13
  7-aminomethyl-7-carbaguanine + 2 NADP(+) = 7-cyano-7-carbaguanine + 2 NADPH + 3 H(+) [RHEA:13409]
  Location: Cytoplasm
  Evidence for the pathway: by sequence model
Member: Epoxyqueuosine reductase, gene queG (SAOUHSC_01989), UniProt Q2FX88, EC 1.17.99.6
  epoxyqueuosine(34) in tRNA + AH2 = queuosine(34) in tRNA + A + H2O [RHEA:32159]
  Cofactors: cob(II)alamin, [4Fe-4S] cluster
  Location: Cytoplasm
  Evidence for the pathway: by sequence model
Member: Queuine tRNA-ribosyltransferase, gene tgt (SAOUHSC_01748), UniProt Q2FXT6, EC 2.4.2.29
  7-aminomethyl-7-carbaguanine + guanosine(34) in tRNA = 7-aminomethyl-7-carbaguanosine(34) in tRNA + guanine [RHEA:24104]
  Cofactors: Zn(2+)
  Function: Catalyzes the base-exchange of a guanine (G) residue with the queuine precursor 7-aminomethyl-7-deazaguanine (PreQ1) at position 34 (anticodon wobble position) in tRNAs with GU(N) anticodons (tRNA-Asp, -Asn, -His and -Tyr). Catalysis occurs through a double-displacement mechanism. The nucleophile active site attacks the C1' of nucleotide 34 to detach the guanine base from the RNA, forming a covalent enzyme-RNA intermediate. The proton acceptor active site deprotonates the incoming PreQ1, allowing a nucleophilic attack on the C1' of the ribose to form the product. After dissociation, two additional enzymatic reactions on the tRNA convert PreQ1 to queuine (Q), resulting in the hypermodified nucleoside queuosine (7-(((4,5-cis-dihydroxy-2-cyclopenten-1-yl)amino)methyl)-7-deazaguanosine).
  Evidence for the pathway: by sequence model

Pathway: tRNA-queuosine biosynthesis (trna modification) in Staphylococcus aureus (strain NCTC 8325 / PS 47).
